Cebranopadol (USAN/INN)
KEGG drug D10436

Properties
  Formula: C24H27FN2O
  Exact mass: 378.2107
  Mol weight: 378.48

Efficacy
  Analgesic, Nociceptin receptor agonist, Opioid receptor agonist

Targets
  OPRL1
  OPRM1

Pathways of the targets
  Neuroactive ligand-receptor interaction (hsa04080)

Class
  Neuropsychiatric agent
  DG01564  Opioid receptor agonist

Classification
  Drug groups > Neuropsychiatric agent > DG01564  Opioid receptor agonist
  Target-based classification of drugs > G Protein-coupled receptors > Rhodopsin family > Opioid > OPRM1
  Target-based classification of drugs > G Protein-coupled receptors > Rhodopsin family > Opioid > OPRL1

Comment
  Treatment of pain

Cross-references
  CAS: 863513-91-1
  PubChem: 172232529
